Terconazole (USP/INN)
KEGG drug D00888
Also called: Terazol 3 (TN)

[Properties]
  Formula: C26H31Cl2N5O3
  Exact mass: 531.1804
  Mol weight: 532.46

[Efficacy]
  Antifungal, Ergosterol biosynthesis inhibitor

[Diseases]
  Vulvovaginal candidiasis, moniliasis

[Targets]
  sterol 14alpha-demethylase

[Pathways of the targets]
  Steroid biosynthesis (ko00100)

[Class]
  Antifungal
  DG01523  Triazole antifungal

[Classification]
  Anatomical Therapeutic Chemical (ATC) classification > G GENITO URINARY SYSTEM AND SEX HORMONES > G01 GYNECOLOGICAL ANTIINFECTIVES AND ANTISEPTICS > G01A ANTIINFECTIVES AND ANTISEPTICS, EXCL. COMBINATIONS WITH CORTICOSTEROIDS > G01AG Triazole derivatives > G01AG02 Terconazole
  USP drug classification > Dermatological Agents > Topical Anti-infectives > Antifungals, Dermatological > Terconazole
  Drug groups > Antifungal > DG01523  Triazole antifungal
  Drug classes > Antifungal > DG01523  Triazole antifungal
  Antimicrobials > Antifungals > Ergosterol biosynthesis inhibitor > Triazole

[Comment]
  Triazole derivative
  Same as: C08080
  ATC code: G01AG02
  Product: D00888<US>

[Cross-references]
  CAS: 67915-31-5
  PubChem: 7847952
  ChEBI: 9451
  LigandBox: D00888
  J-GLOBAL: J290.530B
